Scheme summarizing the protective effects of miR-27a on LPS-induced acute lung injury via the inhibiting TLR4/MyD88/NFKB activation
MicroRNA-27a alleviates LPS-induced acute lung injury in mice via inhibiting inﬂammation and apoptosis through modulating TLR4/MyD88/NF-κB pathway. MinJie Ju, et al. Cell Cycle. 2018;17(16):2001-2018. PMC6260216, Figure 8

Scheme summarizing the protective effects of miR-27a on LPS-induced acute lung injury via the inhibiting TLR4/MyD88/NF-κB activation. LPS can induce NF-κB activation via TLR4-MyD88 signaling, IκBα acts as an inhibitor of NF-κB, Once the pathway is activated and IκBα is degraded, the NF-κB subunit p65 translocates from the cytoplasm to nucleus, which triggers the transcription of target genes, including TNF-α, IL-1β, and IL-6, and thus regulates inflammatory responses. However, miR-27a attenuates the release of pro-inflammatory cytokines by inhibiting TLR4/MyD88/NF-κB activation.

Possible Homo sapiens genes, matched automatically to the figure's text: IL1B, NFKB1, TLR4, NFKBIA, REL, TNF, IRF6, MYD88, IL6, RELA, RELB, NFKB2
